SEC24B (Homo sapiens): relations recorded in Comparative Toxicogenomics Database
This database curates links between chemicals and genes. Its gene-to-gene pairs are inferred by rule, often only because both genes are linked to the same chemical, so the cited papers may not show a direct effect.

SEC24B has its state changed by AQP7 [PMID 11972053, 32406909]; AQP9 [PMID 11972053, 19341753, 32406909]; AS3MT [PMID 28537708, 32406909]; CTSL [PMID 23968587, 32406909]; GSTO1 [PMID 16930657, 32406909]; OGA; PNP [PMID 12928150, 19248796, 32406909]; SLCO1B1 [PMID 16479312, 32406909].
SEC24B is affected by 17beta-hydroxy-5alpha-androstan-3-one [PMID 29581250]; 2,2',4,4'-Tetrabromodiphenyl ether [PMID 31675489]; 2,4,6-tribromophenol [PMID 31675489]; 2,4-dibromophenyl 2,4,6-tribromophenyl ether [PMID 31675489]; 3,3',5,5'-tetrabromobisphenol A [PMID 31675489]; 4,4'-sulfonyldiphenol [PMID 34186270]; Arsenic Trioxide [PMID 22521957, 28786057]; FR900359 [PMID 37730182]; Selenium [PMID 19244175]; aflatoxin B1 [PMID 27153756, 30157460]; aristolochic acid A [PMID 33212167]; arsenite(3-) [PMID 32406909]; benzo[a]pyrene [PMID 30157460]; benzo[a]pyrene diol epoxide I [PMID 19150397]; bisphenol A [PMID 31601247, 31675489]; cisplatin [PMID 27594783]; cobalt dichloride [PMID 19320972, 19376846]; cyclosporin A [PMID 25562108]; decabromodiphenyl ether [PMID 31675489]; disodium selenite [PMID 18175754]; enzyme inhibitor [PMID 23301498]; formaldehyde [PMID 20655997]; fulvestrant [PMID 31601247]; hydrogen peroxide [PMID 23410634]; ivermectin [PMID 32959892].
SEC24B is affected by kojic acid [PMID 16595896]; leflunomide [PMID 28988120]; menadione [PMID 23410634]; nickel atom [PMID 14575637]; nilotinib [PMID 28786057]; tert-butyl hydroperoxide [PMID 23410634]; trichostatin A [PMID 14575637]; uranium atom [PMID 15672453]; urethane [PMID 28818685]; valproic acid [PMID 23179753, 25979313, 29154799].
SEC24B is in a complex with G3BP1.